Cooperation and competition of splicing factors in regulated splicing

Organism: Plasmodium falciparum 3D7
Source: Malaria Parasite Metabolic Pathways (MPMP)

Category: Genetic Information Processing > Transcription- Biogenesis of RNA

Roles in the map and the genes that fill them:
- POL II (EC 2.7.7.6): PF3D7_0110400 (DNA-directed RNA polymerase II subunit RPB9, putative); PF3D7_0205500 (DNA-directed RNA polymerase II 16 kDa subunit, putative); PF3D7_0215700 (DNA-directed RNA polymerase II subunit RPB2); PF3D7_0318200 (DNA-directed RNA polymerase II subunit RPB1); PF3D7_0708100 (DNA-directed RNA polymerases I, II, and III subunit RPABC5, putative); PF3D7_0923000 (DNA-directed RNA polymerase II subunit RPB3); PF3D7_1027400 (DNA-directed RNA polymerase II subunit RPB7, putative); PF3D7_1213700 (DNA-directed RNA polymerases I, II, and III subunit RPABC3, putative); PF3D7_1304900 (DNA-directed RNA polymerase II subunit RPB11, putative); PF3D7_1364800 (DNA-directed RNA polymerases I, II, and III subunit RPABC1, putative)
- RNB: PF3D7_0414500 (RNA-binding protein, putative); PF3D7_0606500 (polypyrimidine tract binding protein, putative)
- SR: PF3D7_1407000 (LCCL domain-containing protein)
- SR1: PF3D7_1022400 (serine/arginine-rich splicing factor 4)
- SR2: PF3D7_1454300 (snf1-related serine/threonine protein kinase kin)
